TRAF2 (Homo sapiens): relations recorded in PhosphoSitePlus

TRAF2 has its phosphorylation controlled by IKBKE [PMID 18981220, 19336568, 19369195, 20058876, 21406692, 22115753 and 12 more]; PRKCZ [PMID 19336568, 28726782].
TRAF2 has its state changed by IKBKE [PMID 12721308, 12887920, 18981220, 19336568, 19369195, 20058876 and 14 more].